Pathway figure: Model for the protein complex at the head of the FG pathway
Paper: A signaling mucin at the head of the Cdc42- and MAPK-dependent filamentous growth pathway in yeast. Paul J. Cullen, et al. Genes Dev. 2004 Jul 15;18(14):1695-1708. PMC478191, F8
Possible Homo sapiens genes, matched automatically to the figure's text: CDC42

Caption: Model for the protein complex at the head of the FG pathway. Msb2 (in red) is composed of a large extracellular domain, which contains the mucin repeats (bright red oval) and is glycosylated (as shown), and integral-membrane and cytoplasmic domains. General factors Sho1, Cdc42 (isoprenylated and attached to the plasma membrane; PM), and Ste20 all shown in blue are recruited to the FG pathway by Msb2. The interaction between Cdc42 and the cytoplasmic domain of Msb2 is indicated, as is the interaction between Msb2 and Sho1, which is stimulated by FG-pathway activation. An interaction between the cytoplasmic domains of the Msb2 and Sho1 proteins was not detected; thus, they may interact in their membrane-spanning or extracellular domains.
